MYBPH: innate immunity interactions
Curated in InnateDB. Organism: Homo sapiens.

- MYBPH interacts with ELAVL1 (physical association; MYBPH rna). anti bait coimmunoprecipitation, epithelial cell, cervical cancer cell line, PMID 19322201